Reaction: (Z)-1-(L-cystein-S-yl)-N-hydroxy-omega-(methylsulfanyl)heptan-1-imine (MNXM12912) + NADP(+) (MNXM5) + 2 H2O (WATER) = H(+) (MNXM1) + (E)-7-(methylsulfanyl)heptanal oxime (MNXM3520) + O2 (MNXM735438) + L-cysteine (MNXM738068) + NADPH (MNXM738702)
Mass and charge balanced.
Compounds:
- (Z)-1-(L-cystein-S-yl)-N-hydroxy-omega-(methylsulfanyl)heptan-1-imine (MNXM12912; metacycM:CPDQT-408), C11H22N2O3S2, charge 0, SMILES CSCCCCCC/C(=N/O)SC[C@H]([NH3+])C(=O)[O-]
- NADP(+) (MNXM5; chebi:58349), C21H25N7O17P3, charge -3, SMILES NC(=O)C1=CC=C[N+]([C@@H]2O[C@H](COP(=O)([O-])OP(=O)([O-])OC[C@H]3O[C@@H](N4C=NC5=C4N=CN=C5N)[C@H](OP(=O)([O-])[O-])[C@@H]3O)[C@@H](O)[C@H]2O)=C1
- H2O (WATER; mnx:WATER), H2O, charge 0, SMILES [H]O[H]
- H(+) (MNXM1; mnx:PROTON), H, charge 1, SMILES [H+]
- (E)-7-(methylsulfanyl)heptanal oxime (MNXM3520; chebi:134683), C8H17NOS, charge 0, SMILES CSCCCCCC/C=N/O
- O2 (MNXM735438; chebi:15379), O2, charge 0, SMILES O=O
- L-cysteine (MNXM738068; chebi:35235), C3H7NO2S, charge 0, SMILES [NH3+][C@@H](CS)C(=O)[O-]
- NADPH (MNXM738702; chebi:57783), C21H26N7O17P3, charge -4, SMILES NC(=O)C1=CN([C@@H]2O[C@H](COP(=O)([O-])OP(=O)([O-])OC[C@H]3O[C@@H](N4C=NC5=C4N=CN=C5N)[C@H](OP(=O)([O-])[O-])[C@@H]3O)[C@@H](O)[C@H]2O)C=CC1

The same reaction in each source database:
- MetaCyc: H+ + (E)-7-(methyltsulfanyl)heptanal oxime + NADPH + dioxygen + L-cysteine => (Z)-1-(L-cystein-S-yl)-N-hydroxy-omega-(methylsulfanyl)heptan-1-imine + NADP+ + 2 H2O
- ModelSEED: NADPH + O2 + H+ + L-Cysteine + 7-Methylthioheptanaldoxime = 2 H2O + NADP + S-7-methylthioheptylhydroximoyl-L-cysteine

Names: RXNQT-4316.c

Source identifiers: MetaCyc RXNQT-4316, ModelSEED rxn27038
MetaNetX MNXR123827
